Fbl: innate immunity interactions
Curated in InnateDB. Organism: Mus musculus.

- Eed physically associates with Fbl (physical association). coimmunoprecipitation, stem cell, embryo, PMID 24457600